cadm2b (ZFIN:ZDB-GENE-080506-3)
GO-CAM causal activity model. Organism: Danio rerio.

Annotated activities:
- cadm2b acts causally upstream of or within glial cell development [PMID 30924555]
- cadm2b acts causally upstream of or within retina development in camera-type eye [PMID 30924555]